Organism: Streptococcus pneumoniae (strain CGSP14)

Member: Beta-ketoacyl-[acyl-carrier-protein] synthase III, gene fabH (SPCG_0415), UniProt B2ILW2, EC 2.3.1.180
  malonyl-[ACP] + acetyl-CoA + H(+) = 3-oxobutanoyl-[ACP] + CO2 + CoA [RHEA:12080]
  Location: Cytoplasm
  Evidence for the pathway: by sequence model

Pathway: fatty acid biosynthesis (lipid metabolism) in Streptococcus pneumoniae (strain CGSP14).
